Metabolic reprogramming orchestrates primary tumor cell invasion and supports PMN priming via exosomes
Metabolic requirements of the metastatic cascade. Stanislav Drapela, et al. Curr Opin Syst Biol. ;28:100381. PMC8535854, F1

Successful invasion is strongly dependent on proteolytic degradation of ECM, and vascularization. Metabolic reprogramming allows primary tumor cells to invade surrounding tissue, particularly through increased production of lactate from boosted glycolysis resulting in acidification of tumor microenvironment (TME). The acidification of TME contributes to: i. the rearrangement of the extracellular matrix (ECM) via expression of MMPs; ii. the loss of cell-to-cell adhesion by Src-triggered reduction of E-cadherin expression; iii. the anchorage-independent growth via increased production of ATP and NADPH fueled by the overexpression of PRODH and IDH1 respectively; and iv. the angiogenesis through the production of oncometabolites that induce expression of VEGF and IL-8 by cancer cells. Primary tumors have also the innate capacity to educate the pre-metastatic niche (PMN) by shedding exosomes. Exosomes that carry PKM2 enhance the ability of bone marrow stromal cells (BMSC) to engage glucose-derived biosynthetic pathways such as the pentose phosphate pathway (PPP). Exosomes packed with miR-155, miR-210, LMP1, or TGF-β induce activation of normal fibroblasts to cancer-associated fibroblasts (CAF), a process accompanied by autophagy and glycolysis as well as induction of β-hydroxybutyrate (β-HB) and lactate, which can be consumed by cancer cells. In addition, lactate induces PMN acidification and decreased expression of TNF-α and IL-2 resulting in an escape from immune surveillance. This acidification of the PMN also induces overexpression of IL-8, MMP9, and VEGF by cancer cells and TAMs leading to angiogenesis.

Text mining of the figure suggests these Homo sapiens genes: ATG3, ATG7, PFKFB3
